Aprt (MGI:MGI:88061)
GO-CAM causal activity model. Organism: Mus musculus.

Annotated activities:
- Aprt has AMP binding [sequence orthology: GO_REF:0000008]
- Aprt has adenine binding [direct assay: PMID 9218001]
- Aprt has adenine phosphoribosyltransferase activity [direct assay, genetic interaction, mutant phenotype: PMID 1235912, PMID 198184, PMID 6307822, PMID 7323947, PMID 7444718, PMID 8485579, PMID 8643571, PMID 8894695]
- Aprt acts causally upstream of or within AMP salvage [genetic interaction, mutant phenotype: PMID 8485579, PMID 8864750]
- Aprt acts causally upstream of or within not grooming behavior [genetic interaction: PMID 8894695]
- Aprt acts causally upstream of or within grooming behavior [genetic interaction: PMID 8485579]
- Aprt acts causally upstream of or within adenine metabolic process [curator inference, genetic interaction, mutant phenotype: PMID 1235912, PMID 8643571, PMID 8894695]